MNXR99418: Fatty acid biosynthesis (n-C16:1)

Reaction: CO2 + NADP(+) + acyl carrier protein + Cis-hexadec-9-enoyl-[acyl-carrier protein] (n-C16:1) + H2O = myristoyl-[acyl-carrier protein] + carboxyacetyl-[acyl-carrier protein] + NADPH
Not balanced or not checked.
Compounds:
- CO2 (MNXM13; chebi:16526), CO2, charge 0, SMILES O=C=O
- NADP(+) (MNXM5; chebi:58349), C21H25N7O17P3, charge -3, SMILES NC(=O)C1=CC=C[N+]([C@@H]2O[C@H](COP(=O)([O-])OP(=O)([O-])OC[C@H]3O[C@@H](N4C=NC5=C4N=CN=C5N)[C@H](OP(=O)([O-])[O-])[C@@H]3O)[C@@H](O)[C@H]2O)=C1
- acyl carrier protein (named as in the source reaction)
- Cis-hexadec-9-enoyl-[acyl-carrier protein] (n-C16:1) (MNXM89949; biggM:hdeACP), C27H49N2O8PS*, charge -1, SMILES [*]OP(=O)([O-])OCC(C)(C)C(O)C(=O)NCCC(=O)NCCSC(=O)CCCCCCCC=CCCCCCC
- H2O (WATER; mnx:WATER), H2O, charge 0, SMILES [H]O[H]
- myristoyl-[acyl-carrier protein] (MNXM728548; chebi:50651), C14H27OS*, charge 0, SMILES [*]SC(=O)CCCCCCCCCCCCC
- carboxyacetyl-[acyl-carrier protein] (MNXM731937; chebi:17330), C3H3O3S*, charge 0, SMILES [*]SC(=O)CC(=O)O
- NADPH (MNXM738702; chebi:57783), C21H26N7O17P3, charge -4, SMILES NC(=O)C1=CN([C@@H]2O[C@H](COP(=O)([O-])OP(=O)([O-])OC[C@H]3O[C@@H](N4C=NC5=C4N=CN=C5N)[C@H](OP(=O)([O-])[O-])[C@@H]3O)[C@@H](O)[C@H]2O)C=CC1

The same reaction in each source database:
- BiGG FASC161ACP (Fatty acid biosynthesis (n-C16:1)): Acyl carrier protein + CO2 CO2 + H2O H2O + Cis-hexadec-9-enoyl-[acyl-carrier protein] (n-C16:1) + Nicotinamide adenine dinucleotide phosphate = 2 H+ + Malonyl-[acyl-carrier protein] + Myristoyl-ACP (n-C14:0ACP) + Nicotinamide adenine dinucleotide phosphate - reduced
